Organism: Mus musculus

Ligands in cell-cell communication lists:
- Ifng (Interferon gamma): listed by OmniPath ligrecextra; stimulation; PMID 7673114, 12438563, 7514165, 10811850, 16237089, 9111318, 30814731, 20304997, 8631301, 7510216, 16467876, 7615558, 18591661, 10986460, 15530433, 15143187, 1396683, 7617032, 18988627, 12915721, 29145629, 23331499, 8550631

Receptor: Q63953